Organism: Homo sapiens

Steps, following the curated links (steps without a link are placed after those that make their inputs):

Step 1: Spike protein gets N-glycosylated
Equation: nascent Spike (S) [endoplasmic reticulum lumen] + 22 glycan G00008 [lumenal side of endoplasmic reticulum membrane] -> 22 DOLP [lumenal side of endoplasmic reticulum membrane] + 14-sugar N-glycan unfolded Spike [endoplasmic reticulum lumen]
Catalyst: OST complex [endoplasmic reticulum membrane], dolichyl-diphosphooligosaccharide-protein glycotransferase activity (EC 2.4.99.18)
Glycosyltransferases in the endoplasmatic reticulum are responsible for the attachment of numerous high-mannose N-glycans on the SARS-CoV-2 spike protein. After virion assembly and release these glycosidations are required for fusion with host cells (Watanabe et al, 2020, Breuer et al, 2001).
O-glycosylations do occur on the Spike protein with an average overall frequency per site of less than 50 percent (Sanda et al, 2020).
Where:
  DOLP = dolichyl phosphate(2-)
  14-sugar N-glycan unfolded Spike: with N4-(N-acetylamino)glucosyl-L-asparagine at 1074, N4-(N-acetylamino)glucosyl-L-asparagine at 1098, N4-(N-acetylamino)glucosyl-L-asparagine at 1134, N4-(N-acetylamino)glucosyl-L-asparagine at 1158, N4-(N-acetylamino)glucosyl-L-asparagine at 1173, N4-(N-acetylamino)glucosyl-L-asparagine at 1194, N4-(N-acetylamino)glucosyl-L-asparagine at 122, N4-(N-acetylamino)glucosyl-L-asparagine at 149, N4-(N-acetylamino)glucosyl-L-asparagine at 165, N4-(N-acetylamino)glucosyl-L-asparagine at 17, N4-(N-acetylamino)glucosyl-L-asparagine at 234, N4-(N-acetylamino)glucosyl-L-asparagine at 282, N4-(N-acetylamino)glucosyl-L-asparagine at 331, N4-(N-acetylamino)glucosyl-L-asparagine at 343, N4-(N-acetylamino)glucosyl-L-asparagine at 603, N4-(N-acetylamino)glucosyl-L-asparagine at 61, N4-(N-acetylamino)glucosyl-L-asparagine at 616, N4-(N-acetylamino)glucosyl-L-asparagine at 657, N4-(N-acetylamino)glucosyl-L-asparagine at 709, N4-(N-acetylamino)glucosyl-L-asparagine at 717, N4-(N-acetylamino)glucosyl-L-asparagine at 74, N4-(N-acetylamino)glucosyl-L-asparagine at 801
  OST complex = any of OST-A, OST-B
  OST-A = complex of OST-A Subcomplex II, OST Subcomplex III, RPN1:TMEM258
  OST-A Subcomplex II = complex of OSTC, STT3A, OST4
  OST Subcomplex III = complex of DDOST, Dad1, RPN2
  RPN1:TMEM258 = complex of TMEM258, RPN1
  OST-B = complex of OST-B Subcomplex II, OST Subcomplex III, RPN1:TMEM258
  OST-B Subcomplex II = complex of MAGT1,TUSC3, STT3B, OST4
  MAGT1,TUSC3 = any of MAGT1, TUSC3
Evidence (PubMed): 32676595, 32518941, 32363391, 11470266, 32366695
Follows, from another pathway: mRNA2 is translated to Spike
Followed by: step 2

Step 2: N-glycan glucose trimming of Spike
Equation: 66 H2O + 14-sugar N-glycan unfolded Spike -> Man(9) N-glycan unfolded Spike + 66 beta-D-glucose
Takes place in: endoplasmic reticulum lumen
Catalyst: ER alpha-glucosidases, glucan 1,3-alpha-glucosidase activity | MOGS [endoplasmic reticulum membrane], Glc3Man9GlcNAc2 oligosaccharide glucosidase activity (EC 3.2.1.84, 3.2.1.106)
Inhibited by: ER-alpha glucosidases:ER-alpha glucosidase inhibitors
N-glycan side chains on the unfolded SARS-CoV-2 spike protein get their terminal glucose moieties cleaved by ER glucosidases I and II, before folding. (Watanabe et al, 2020, Völker et al, 2002, Pelletier et al, 2000).
Where:
  Man(9) N-glycan unfolded Spike: with N4-(N-acetylamino)glucosyl-L-asparagine at 1074, N4-(N-acetylamino)glucosyl-L-asparagine at 1098, N4-(N-acetylamino)glucosyl-L-asparagine at 1134, N4-(N-acetylamino)glucosyl-L-asparagine at 1158, N4-(N-acetylamino)glucosyl-L-asparagine at 1173, N4-(N-acetylamino)glucosyl-L-asparagine at 1194, N4-(N-acetylamino)glucosyl-L-asparagine at 122, N4-(N-acetylamino)glucosyl-L-asparagine at 149, N4-(N-acetylamino)glucosyl-L-asparagine at 165, N4-(N-acetylamino)glucosyl-L-asparagine at 17, N4-(N-acetylamino)glucosyl-L-asparagine at 234, N4-(N-acetylamino)glucosyl-L-asparagine at 282, N4-(N-acetylamino)glucosyl-L-asparagine at 331, N4-(N-acetylamino)glucosyl-L-asparagine at 343, N4-(N-acetylamino)glucosyl-L-asparagine at 603, N4-(N-acetylamino)glucosyl-L-asparagine at 61, N4-(N-acetylamino)glucosyl-L-asparagine at 616, N4-(N-acetylamino)glucosyl-L-asparagine at 657, N4-(N-acetylamino)glucosyl-L-asparagine at 709, N4-(N-acetylamino)glucosyl-L-asparagine at 717, N4-(N-acetylamino)glucosyl-L-asparagine at 74, N4-(N-acetylamino)glucosyl-L-asparagine at 801
  ER alpha-glucosidases = any of glucosidase II, MOGS
  glucosidase II = complex of PRKCSH, GANAB
  ER-alpha glucosidases:ER-alpha glucosidase inhibitors = complex of ER-alpha-glucosidase inhibitors, ER alpha-glucosidases
  ER-alpha-glucosidase inhibitors = any of 1-deoxynojirimycin, 1-deoxynojirimycin-1-sulfonic acid, N-ethyl-1-deoxynojirimycin, miglitol, miglustat
  1-deoxynojirimycin = 1-deoxynojirimycin [Guide to Pharmacology:4642]
  1-deoxynojirimycin-1-sulfonic acid = 1-deoxynojirimycin-1-sulfonic acid [Guide to Pharmacology:4744]
  N-ethyl-1-deoxynojirimycin = N-ethyl-1-deoxynojirimycin [Guide to Pharmacology:4586]
  miglitol = miglitol [Guide to Pharmacology:4842]
  miglustat = miglustat [Guide to Pharmacology:4841]
Evidence (PubMed): 10929008, 32366695, 12145188
Followed by: step 3

Step 3: N-glycan mannose trimming of Spike
Equation: Man(9) N-glycan unfolded Spike -> high-mannose N-glycan unfolded Spike
Takes place in: endoplasmic reticulum lumen
Catalyst: MAN1B1,EDEM2 [endoplasmic reticulum quality control compartment], mannosyl-oligosaccharide 1,2-alpha-mannosidase activity (EC 3.2.1.113)
Except for position 234, all Man(9)-N-glycan modifications on SARS-Cov-2 Spike are further trimmed to yield high-mannose N-glycan groups containing 5-8 mannose sugars. This reaction is mainly catalyzed by human MAN1B1 glycosdase (Watanabe et al, 2020; Avezov et al, 2008).
Where:
  high-mannose N-glycan unfolded Spike: with N4-(N-acetylamino)glucosyl-L-asparagine at 1074, N4-(N-acetylamino)glucosyl-L-asparagine at 1098, N4-(N-acetylamino)glucosyl-L-asparagine at 1134, N4-(N-acetylamino)glucosyl-L-asparagine at 1158, N4-(N-acetylamino)glucosyl-L-asparagine at 1173, N4-(N-acetylamino)glucosyl-L-asparagine at 1194, N4-(N-acetylamino)glucosyl-L-asparagine at 122, N4-(N-acetylamino)glucosyl-L-asparagine at 149, N4-(N-acetylamino)glucosyl-L-asparagine at 165, N4-(N-acetylamino)glucosyl-L-asparagine at 17, N4-(N-acetylamino)glucosyl-L-asparagine at 282, N4-(N-acetylamino)glucosyl-L-asparagine at 331, N4-(N-acetylamino)glucosyl-L-asparagine at 343, N4-(N-acetylamino)glucosyl-L-asparagine at 603, N4-(N-acetylamino)glucosyl-L-asparagine at 61, N4-(N-acetylamino)glucosyl-L-asparagine at 616, N4-(N-acetylamino)glucosyl-L-asparagine at 657, N4-(N-acetylamino)glucosyl-L-asparagine at 709, N4-(N-acetylamino)glucosyl-L-asparagine at 717, N4-(N-acetylamino)glucosyl-L-asparagine at 74, N4-(N-acetylamino)glucosyl-L-asparagine at 801, N4-(N-acetylamino)glucosyl-L-asparagine at 234
  MAN1B1,EDEM2 = any of EDEM2, MAN1B1
Evidence (PubMed): 18003979, 32366695
Followed by: step 4

Step 4: Trimmed spike protein binds to calnexin
Equation: high-mannose N-glycan unfolded Spike -> high-mannose N-glycan folded Spike
Takes place in: endoplasmic reticulum lumen
Catalyst: CANX, protein folding chaperone
This COVID-19 event has been created by a combination of computational inference (see https://reactome.org/documentation/inferred-events) from SARS-CoV-1 data and manual curation, as described in the summation for the overall SARS-CoV-2 infection pathway.
Calnexin transiently binds the unfolded spike protein and prevents its aggregation and premature degradation, ensuring its correct folding (Fukushi et al, 2012).
Where:
  high-mannose N-glycan folded Spike: with N4-(N-acetylamino)glucosyl-L-asparagine at 1074, N4-(N-acetylamino)glucosyl-L-asparagine at 1098, N4-(N-acetylamino)glucosyl-L-asparagine at 1134, N4-(N-acetylamino)glucosyl-L-asparagine at 1158, N4-(N-acetylamino)glucosyl-L-asparagine at 1173, N4-(N-acetylamino)glucosyl-L-asparagine at 1194, N4-(N-acetylamino)glucosyl-L-asparagine at 122, N4-(N-acetylamino)glucosyl-L-asparagine at 149, N4-(N-acetylamino)glucosyl-L-asparagine at 165, N4-(N-acetylamino)glucosyl-L-asparagine at 17, N4-(N-acetylamino)glucosyl-L-asparagine at 282, N4-(N-acetylamino)glucosyl-L-asparagine at 331, N4-(N-acetylamino)glucosyl-L-asparagine at 343, N4-(N-acetylamino)glucosyl-L-asparagine at 603, N4-(N-acetylamino)glucosyl-L-asparagine at 61, N4-(N-acetylamino)glucosyl-L-asparagine at 616, N4-(N-acetylamino)glucosyl-L-asparagine at 657, N4-(N-acetylamino)glucosyl-L-asparagine at 709, N4-(N-acetylamino)glucosyl-L-asparagine at 717, N4-(N-acetylamino)glucosyl-L-asparagine at 74, N4-(N-acetylamino)glucosyl-L-asparagine at 801, N4-(N-acetylamino)glucosyl-L-asparagine at 234
Evidence (PubMed): 22915798
Followed by: step 5

Step 5: Spike translocates to ERGIC
Equation: high-mannose N-glycan folded Spike [endoplasmic reticulum lumen] -> high-mannose N-glycan folded Spike [endoplasmic reticulum-Golgi intermediate compartment]
Trimmed SARS-CoV-2 Spike protein is transported by COPII-coated ER-to-Golgi transport vesicles to the ERGIC (ER-Golgi Intermediate Compartment) (Mendonça et al, 2021; Boson et al, 2021). The Spike cytoplasmic tail contains COPII binding sites that direct the export of the newly made Spike out of the ER and into the ERGIC where virus assembly starts (Cattin-Ortolá et al, 2021).
Evidence (PubMed): 34504087, 33229438, 34330917
Followed by: step 6
Leads on, in another pathway, to: Spike Trimer Translocates to the Plasma Membrane

Step 6: Spike protein gets palmitoylated
Equation: palmitoyl-CoA + high-mannose N-glycan folded Spike -> high-mannose N-glycan-PALM-Spike + CoA-SH
Takes place in: endoplasmic reticulum-Golgi intermediate compartment
Catalyst: Palmitoyltransferases [Golgi membrane], protein-cysteine S-palmitoyltransferase activity (EC 2.3.1.225)
Palmitoylation of SARS-CoV-2 Spike can occur on multiple different cysteine residues in the S2 endodomain; however, palmitoylation appears to occur more efficiently on the N-terminal endodomain cysteines. Inhibition of palmitoylation reduced the proteolytic processing of the full (S1+S2 precursor) Spike protein (Nguyen et al, 2020). Treatment with a protein palmitoylation inhibitor suppresses S-mediated membrane fusion and the entry of SARS-CoV-2 pseudovirus into host cells. In a Spike mutant lacking Cys residues at the C-terminus the palmitoylation was completely abolished, with a decrease of S-trimer formation. The host proteins ZDHHC5 and GOLGA7 were found to enhance SARS-CoV-2 S protein palmitoylation synergistically, so the involvement of the ZDHHC5:GOLGA7 palmitoyltransferase complex in SARS-CoV-2 Spike palmitoylation seems likely (Wu ZC et al, 2021; Zeng et al, 2021; Nguyen et al, 2020; Lee et al, 2020). Further investigations showed the possible participation of other host palmitoylation complexes acting on different sites in the Spike protein (Mesquita et al, 2021; Puthenveetil et al, 2021; Li DQ et al, 2022). We included palmitoyltransferases in the annotation that had the support of at least two papers.
Where:
  high-mannose N-glycan-PALM-Spike: with N4-(N-acetylamino)glucosyl-L-asparagine at 1074, N4-(N-acetylamino)glucosyl-L-asparagine at 1098, N4-(N-acetylamino)glucosyl-L-asparagine at 1134, N4-(N-acetylamino)glucosyl-L-asparagine at 1158, N4-(N-acetylamino)glucosyl-L-asparagine at 1173, N4-(N-acetylamino)glucosyl-L-asparagine at 1194, N4-(N-acetylamino)glucosyl-L-asparagine at 122, N4-(N-acetylamino)glucosyl-L-asparagine at 149, N4-(N-acetylamino)glucosyl-L-asparagine at 165, N4-(N-acetylamino)glucosyl-L-asparagine at 17, N4-(N-acetylamino)glucosyl-L-asparagine at 282, N4-(N-acetylamino)glucosyl-L-asparagine at 331, N4-(N-acetylamino)glucosyl-L-asparagine at 343, N4-(N-acetylamino)glucosyl-L-asparagine at 603, N4-(N-acetylamino)glucosyl-L-asparagine at 61, N4-(N-acetylamino)glucosyl-L-asparagine at 616, N4-(N-acetylamino)glucosyl-L-asparagine at 657, N4-(N-acetylamino)glucosyl-L-asparagine at 709, N4-(N-acetylamino)glucosyl-L-asparagine at 717, N4-(N-acetylamino)glucosyl-L-asparagine at 74, N4-(N-acetylamino)glucosyl-L-asparagine at 801, N4-(N-acetylamino)glucosyl-L-asparagine at 234, palmitoylated-L-cysteine
  CoA-SH = coenzyme A(4-)
  Palmitoyltransferases = any of ZDHHC2, ZDHHC3, ZDHHC5:GOLGA7, ZDHHC8, ZDHHC9:GOLGA7, ZDHHC11, ZDHHC20
  ZDHHC5:GOLGA7 = complex of ZDHHC5, GOLGA7
  ZDHHC9:GOLGA7 = complex of ZDHHC9, GOLGA7
Evidence (PubMed): 34117209, 20580052, 34528721, 33310888, 34961524, 34599882, 34428449, 17134730
Followed by: step 7

Step 7: Spike protein forms a homotrimer
Equation: 3 high-mannose N-glycan-PALM-Spike -> high-mannose N-glycan-PALM-Spike trimer
Takes place in: endoplasmic reticulum-Golgi intermediate compartment
The SARS-Cov spike protein forms a homotrimer, both in solution and on membranes (Herrera et al, 2020).
Where:
  high-mannose N-glycan-PALM-Spike trimer = complex of 3 high-mannose N-glycan-PALM-Spike
Evidence (PubMed): 32587972
Followed by: step 8

Step 8: Spike trimer glycoside chains are extended
Equation: high-mannose N-glycan-PALM-Spike trimer -> di-antennary N-glycan-PALM-Spike trimer
Takes place in: endoplasmic reticulum-Golgi intermediate compartment
Catalyst: MGAT1 [endoplasmic reticulum-Golgi intermediate compartment membrane], acetylglucosaminyltransferase activity | MAN2A1 [Golgi membrane], alpha-mannosidase activity | MGAT2 [Golgi membrane], alpha-1,6-mannosylglycoprotein 2-beta-N-acetylglucosaminyltransferase activity (EC 2.4.1, 3.2.1.24, 2.4.1.143)
Of the 22 glycosylated asparagine residues on the Spike protein 14 are further processed to get complex N-glycan sidechains (Watanabe et al, 2020).
Where:
  di-antennary N-glycan-PALM-Spike trimer = complex of 3 di-antennary N-glycan-PALM-Spike
  di-antennary N-glycan-PALM-Spike: with N4-(N-acetylamino)glucosyl-L-asparagine at 1074, N4-(N-acetylamino)glucosyl-L-asparagine at 122, N4-(N-acetylamino)glucosyl-L-asparagine at 603, N4-(N-acetylamino)glucosyl-L-asparagine at 61, N4-(N-acetylamino)glucosyl-L-asparagine at 709, N4-(N-acetylamino)glucosyl-L-asparagine at 717, N4-(N-acetylamino)glucosyl-L-asparagine at 801, N4-(N-acetylamino)glucosyl-L-asparagine at 234, palmitoylated-L-cysteine, N4-(N-acetylamino)glucosyl-L-asparagine at 1098, N4-(N-acetylamino)glucosyl-L-asparagine at 1134, N4-(N-acetylamino)glucosyl-L-asparagine at 1158, N4-(N-acetylamino)glucosyl-L-asparagine at 1173, N4-(N-acetylamino)glucosyl-L-asparagine at 1194, N4-(N-acetylamino)glucosyl-L-asparagine at 149, N4-(N-acetylamino)glucosyl-L-asparagine at 165, N4-(N-acetylamino)glucosyl-L-asparagine at 17, N4-(N-acetylamino)glucosyl-L-asparagine at 282, N4-(N-acetylamino)glucosyl-L-asparagine at 331, N4-(N-acetylamino)glucosyl-L-asparagine at 343, N4-(N-acetylamino)glucosyl-L-asparagine at 616, N4-(N-acetylamino)glucosyl-L-asparagine at 657, N4-(N-acetylamino)glucosyl-L-asparagine at 74
Evidence (PubMed): 32366695
Followed by: step 9

Step 9: Spike trimer glycoside chains get additional branches
Equation: di-antennary N-glycan-PALM-Spike trimer -> tri-antennary N-glycan-PALM-Spike trimer
Takes place in: endoplasmic reticulum-Golgi intermediate compartment
Catalyst: FUT8 [Golgi membrane], glycoprotein 6-alpha-L-fucosyltransferase activity | MGAT4s [Golgi membrane], alpha-1,3-mannosylglycoprotein 4-beta-N-acetylglucosaminyltransferase activity | MGAT5 [Golgi membrane], alpha-1,6-mannosylglycoprotein 6-beta-N-acetylglucosaminyltransferase activity (EC 2.4.1.68, 2.4.1.145, 2.4.1.155)
Nearly all di-antennary N-glycan sidechains of Spike get further extended to tri-antennary configuration by addition of fucose and further N-acetylglucosamine moieties. Asn-1158 is probably an exception, it stays di-antennary (Watanabe et al, 2020).
Where:
  tri-antennary N-glycan-PALM-Spike trimer = complex of 3 tri-antennary N-glycan-PALM-Spike
  tri-antennary N-glycan-PALM-Spike: with N4-(N-acetylamino)glucosyl-L-asparagine at 1074, N4-(N-acetylamino)glucosyl-L-asparagine at 122, N4-(N-acetylamino)glucosyl-L-asparagine at 603, N4-(N-acetylamino)glucosyl-L-asparagine at 61, N4-(N-acetylamino)glucosyl-L-asparagine at 709, N4-(N-acetylamino)glucosyl-L-asparagine at 717, N4-(N-acetylamino)glucosyl-L-asparagine at 801, N4-(N-acetylamino)glucosyl-L-asparagine at 234, palmitoylated-L-cysteine, N4-(N-acetylamino)glucosyl-L-asparagine at 1158, N4-(N-acetylamino)glucosyl-L-asparagine at 1098, N4-(N-acetylamino)glucosyl-L-asparagine at 1134, N4-(N-acetylamino)glucosyl-L-asparagine at 1173, N4-(N-acetylamino)glucosyl-L-asparagine at 1194, N4-(N-acetylamino)glucosyl-L-asparagine at 149, N4-(N-acetylamino)glucosyl-L-asparagine at 165, N4-(N-acetylamino)glucosyl-L-asparagine at 17, N4-(N-acetylamino)glucosyl-L-asparagine at 282, N4-(N-acetylamino)glucosyl-L-asparagine at 331, N4-(N-acetylamino)glucosyl-L-asparagine at 343, N4-(N-acetylamino)glucosyl-L-asparagine at 616, N4-(N-acetylamino)glucosyl-L-asparagine at 657, N4-(N-acetylamino)glucosyl-L-asparagine at 74
  MGAT4s = any of MGAT4A(1-535), MGAT4B, MGAT4C
Evidence (PubMed): 32366695
Followed by: step 10

Step 10: Addition of sialic acids on some Spike glycosyl sidechains
Equation: tri-antennary N-glycan-PALM-Spike trimer -> fully glycosylated Spike trimer
Takes place in: endoplasmic reticulum-Golgi intermediate compartment
Catalyst: sialyltransferases [Golgi membrane], sialyltransferase activity (EC 2.4.99)
Glycosyl sidechains at Asn-1158 and Asn-1194 are sialylated, presumably by the cell's sialyltransferases (Watanabe et al, 2020).
Where:
  fully glycosylated Spike trimer = complex of 3 fully glycosylated Spike
  fully glycosylated Spike: with N4-(N-acetylamino)glucosyl-L-asparagine at 1074, N4-(N-acetylamino)glucosyl-L-asparagine at 122, N4-(N-acetylamino)glucosyl-L-asparagine at 603, N4-(N-acetylamino)glucosyl-L-asparagine at 61, N4-(N-acetylamino)glucosyl-L-asparagine at 709, N4-(N-acetylamino)glucosyl-L-asparagine at 717, N4-(N-acetylamino)glucosyl-L-asparagine at 801, N4-(N-acetylamino)glucosyl-L-asparagine at 234, palmitoylated-L-cysteine, N4-(N-acetylamino)glucosyl-L-asparagine at 1098, N4-(N-acetylamino)glucosyl-L-asparagine at 1134, N4-(N-acetylamino)glucosyl-L-asparagine at 1173, N4-(N-acetylamino)glucosyl-L-asparagine at 149, N4-(N-acetylamino)glucosyl-L-asparagine at 165, N4-(N-acetylamino)glucosyl-L-asparagine at 17, N4-(N-acetylamino)glucosyl-L-asparagine at 282, N4-(N-acetylamino)glucosyl-L-asparagine at 331, N4-(N-acetylamino)glucosyl-L-asparagine at 343, N4-(N-acetylamino)glucosyl-L-asparagine at 616, N4-(N-acetylamino)glucosyl-L-asparagine at 657, N4-(N-acetylamino)glucosyl-L-asparagine at 74, N4-(N-acetylamino)glucosyl-L-asparagine at 1158, N4-(N-acetylamino)glucosyl-L-asparagine at 1194
  sialyltransferases = any of ST6GAL1, ST6GALNAC2, ST3GAL1, ST3GAL2, ST3GAL3, ST3GAL4, ST6GALNAC3, ST6GALNAC4
Evidence (PubMed): 32366695
Followed by: step 11

Step 11: Spike trimer moves into the ERGIC membrane
Equation: fully glycosylated Spike trimer [endoplasmic reticulum-Golgi intermediate compartment] -> fully glycosylated Spike trimer [endoplasmic reticulum-Golgi intermediate compartment membrane]
The fully glycosylated Sprike trimer moves into the ERGIC membrane. In infected cells Spike is coexpressed with the viral envelope (E) and the small membrane protein (M). M mediates S retention in the ERGIC through a retrieval motif in S, whereas E induces S retention by modulating the cell secretory pathway (Boson et al, 2020). Despite both mechanisms some Spike may still leak to the cell surface, causing syncytia formation (Cattin-Ortolà et al, 2021).
Evidence (PubMed): 34504087, 33229438, 32366695
Leads on, in another pathway, to: Recruitment of Spike trimer to assembling virion

Step 12: ER-alpha glucosidases bind ER-alpha glucosidase inhibitors
Equation: ER-alpha-glucosidase inhibitors + ER alpha-glucosidases -> ER-alpha glucosidases:ER-alpha glucosidase inhibitors
Takes place in: endoplasmic reticulum lumen
Inhibition of host cellular functions required for viral replication is considered another host-targeting antiviral strategy. Extensive pharmacological studies have validated ER glucosidases as valuable host antiviral targets against many enveloped viruses (Chang et al. 2013). Most known ER glucosidase inhibitors are imino sugars like 1-deoxynojirimycin (DNJ) and castanopermine (CAST) derivatives (Taylor et al. 1994).
It is generally believed that inhibition of ER glucosidase I and/or II prevents the removal of the terminal glucose moieties on N-linked glycans and results in misfolding and retention of glycoproteins in the ER and ultimate degradation via the ER-associated degradation (ERAD) pathway (Simsek et al. 2005, Alonzi et al. 2013). As a consequence of the abnormal trafficking and degradation of viral glycoproteins, virion assembly and secretion are inhibited (Chang et al. 2009, Taylor et al. 1998).
Long-term suppression of ER glucosidases I and/or II with more potent inhibitors may cause significant side effects, particularly in nerve and immune systems (Sadat et al. 2014).
Evidence (PubMed): 23503623, 7986008, 24716661, 19223639, 23816430, 16188993

Genes (41): CANX, DAD1, DDOST, EDEM2, FUT8, GANAB, GOLGA7, MAGT1, MAN1B1, MAN2A1, MGAT1, MGAT2, MGAT4A, MGAT4B, MGAT4C, MGAT5, MOGS, OST4, OSTC, PRKCSH, RPN1, RPN2, ST3GAL1, ST3GAL2, ST3GAL3, ST3GAL4, ST6GAL1, ST6GALNAC2, ST6GALNAC3, ST6GALNAC4, STT3A, STT3B, TMEM258, TUSC3, ZDHHC11, ZDHHC2, ZDHHC20, ZDHHC3, ZDHHC5, ZDHHC8, ZDHHC9
Severe acute respiratory syndrome coronavirus 2 genes: S

Pathway: Maturation of spike protein
Reactome R-HSA-9694548; GO: viral protein processing (GO:0019082)

Part of: Translation of Structural Proteins

This COVID-19 pathway has been created by a combination of computational inference from SARS-CoV-1 data (https://reactome.org/documentation/inferred-events) and manual curation, as described in the summation for the overall SARS-CoV-2 infection pathway.
The viral Spike protein of SARS-CoV-1 is subject to N-glycosylation and palmitoylation. The chaperone calnexin exclusively helps with protein folding. The end product is a homotrimer (Nal et al, 2005).
In SARS-CoV-2 the Spike glycosylation patterns were extensively characterized, and consist of both N-glycans and O-glycans attached to about twenty amino acids (reviewed by Petrović et al, 2021; Gong et al, 2021; Shajahan et al, 2021). Although there is no reason for the host's glycosylation enzymes behaving differently than with other host or non-host proteins, direct involvement of host enzymes and chaperones with SARS-CoV-2 Spike glycosylation has not been shown. Indirect evidence from inhibition experiments (Reyes et al, 2021; Franco et al, 2022) is confounded by simultaneous inhibition of glycosylation of other proteins like the ACE2 receptor.
Evidence (PubMed): 34495539, 34235568, 15831954, 34782609